A compound

Properties:
Formula: C24H21N5O4
Exact mass: 443.1594
Mol weight: 443.45

Reactions:
Fumiquinazoline C <=> this compound (R12421)

Pathways:
Biosynthesis of various other secondary metabolites (map00997)
Metabolic pathways (map01100)
Biosynthesis of secondary metabolites (map01110)

Modules:
Fumiquinazoline biosynthesis, tryptophan + alanine + anthranilate => fumiquinazoline (M00901)

Classification:
Secondary metabolites in pathway maps [br08011.html] > Biosynthetic pathways and modules of secondary metabolites

Name of this compound: Fumiquinazoline D
KEGG compound C22149

Cross-references:
PubChem: 405226340
ChEBI: 181521
